C15602 (cpd19168) in ModelSEED biochemistry

KEGG C15602

Formed in:
- Nitrate + p-Hydroquinone <=> H2O + Nitrite + C15602 (rxn16339, EC 1.7.5.1)
- O2 + Methane + p-Hydroquinone <=> H2O + Methanol + C15602 (rxn16360, EC 1.14.18.3)
- Coenzyme F420 + p-Hydroquinone <=> Reduced coenzyme F420 + C15602 (rxn40330, EC 1.1.98.4)
Consumed in:
- alpha-Cellobiose + C15602 <=> Cellobiose-1,5-lactone + p-Hydroquinone (rxn15322, EC 1.1.99.18)
- beta-Cellobiose + C15602 <=> Cellobiose-1,5-lactone + p-Hydroquinone (rxn15323, EC 1.1.99.18)
- NADPH + H+ + C15602 <=> NADP + p-Hydroquinone (rxn15674, EC 1.6.5.10, 1.6.5.2)
- 9,9'-Di-cis-zeta-carotene + 2 C15602 <=> 7,9,7',9'-Tetra-cis-lycopene + 2 p-Hydroquinone (rxn15682, EC 1.3.5.6)
- Quinate + C15602 <=> 5-Dehydroquinate + p-Hydroquinone (rxn16165, EC 1.1.5.8)
- H2O + D-Amino acid + C15602 <=> NH3 + 2-Oxo acid + p-Hydroquinone (rxn16335, EC 1.4.5.1)
- Formate + C15602 <=> CO2 + p-Hydroquinone (rxn16336, EC 1.1.5.6)
- 9,9'-Di-cis-zeta-carotene + C15602 <=> 7,9,9'-tricis-Neurosporene + p-Hydroquinone (rxn16499, EC 1.3.5.6)
- C15602 + 7,9,9'-tricis-Neurosporene <=> 7,9,7',9'-Tetra-cis-lycopene + p-Hydroquinone (rxn16501, EC 1.3.5.6)
- Cyclic secondary alcohol + C15602 <=> Cyclic ketone + p-Hydroquinone (rxn16590, EC 1.1.5.7)
- D-Glucose + C15602 <=> Gluconolactone + p-Hydroquinone (rxn39262, EC 1.1.5.9)
- L-Malate + C15602 <=> Oxaloacetate + p-Hydroquinone (rxn39263)
- Glycerol-3-phosphate + C15602 <=> Glycerone-phosphate + p-Hydroquinone (rxn39273)
- L-Proline + C15602 <=> 1-Pyrroline-5-carboxylate + p-Hydroquinone (rxn39286, EC 1.5.5.2)
- S-Dihydroorotate + C15602 <=> Orotate + p-Hydroquinone (rxn39312)
- Succinate + C15602 <=> Fumarate + p-Hydroquinone (rxn39326)
- NADPH + H+ + 2 C15602 <=> NADP + 2 Semidione (rxn39335)
- CELB + C15602 <=> Cellobiose-1,5-lactone + p-Hydroquinone (rxn39336)
- CELB + C15602 <=> (Glc)1(Glc-1,5-lactone)1 + p-Hydroquinone (rxn39674)
- NADH + H+ + C15602 <=> NAD + p-Hydroquinone (rxn39806)
- Reduced nicotinamide riboside + C15602 <=> N-Ribosylnicotinamide + p-Hydroquinone (rxn39807)
- H2S + C15602 <=> Polysulfide + p-Hydroquinone (rxn40041, EC 1.8.5.-)
- (R)-2-Hydroxyacid + C15602 <=> 2-Oxo acid + p-Hydroquinone (rxn40373, EC 1.1.5.10)